A compound

Properties
- Formula: C34H34N4O7
- Exact mass: 610.2427
- Mol weight: 610.65

Reactions
- Heme + 3 Reduced acceptor + 3 Oxygen <=> this compound + Fe2+ + 3 Acceptor + 3 H2O (R11741, EC 1.14.99.57)

Name of this compound: Mycobilin a
KEGG compound C21624

Cross-references
- PubChem: 340650288
